pelargonidin diglucoside biosynthesis (acyl-glucose dependent) (MetaCyc pathway; reactions matched in BKMS-react)

- cyanidin 3-O-glucoside 5-O-glucosyltransferase (acyl-glucose) (EC 2.4.1.299): 1-O-vanilloyl-beta-D-glucose + pelargonidin 3-O-beta-D-glucoside = vanillate + pelargonidin 3,5-di-O-beta-D-glucoside
   note: natural substrates
   ids: MetaCyc RXN-14439; BRENDA BS422290
- cyanidin 3-O-glucoside 7-O-glucosyltransferase (acyl-glucose) (EC 2.4.1.300): 1-O-vanilloyl-beta-D-glucose + pelargonidin 3-O-beta-D-glucoside = vanillate + pelargonidin 3,7-di-O-beta-D-glucoside
   note: natural substrates
   ids: MetaCyc RXN-14440; BRENDA BS422291
- cyanidin 3-O-glucoside 7-O-glucosyltransferase (acyl-glucose) (EC 2.4.1.300): pelargonidin-3-O-beta-D-glucoside + 1-O-feruloyl-beta-D-glucose = pelargonidin 3,7-di-O-beta-D-glucoside + ferulate + H+
   note: natural substrates
   ids: MetaCyc RXN-14447
Gene names in square brackets are Swiss-Prot proteins with that EC number.